EC 3.2.1.132: chitosanase (BRENDA) (part 6 of 7)
Reaction: Endohydrolysis of beta-(1->4)-linkages between D-glucosamine residues in a partly acetylated chitosan

Chen, X.; Zhai, C.; Kang, L.; Li, C.; Yan, H.; Zhou, Y.; Yu, X.; Ma, L. High-level expression and characterization of a highly thermostable chitosanase from Aspergillus fumigatus in Pichia pastoris (2012), Biotechnol. Lett., 34, 689-694.
Organisms: Aspergillus fumigatus, Aspergillus fumigatus Y2K
Protein: csn (Q875I9) (synonym Aspergillus fumigatus) [Aspergillus fumigatus, Aspergillus fumigatus Y2K]
Natural substrates and products: chitosan + H2O -> chitosan oligosaccharides [Aspergillus fumigatus, Aspergillus fumigatus Y2K]
Inhibitors (-): Ag+ (10 mM inhibits more than 50% of the enzyme activity) [Aspergillus fumigatus]; Cu2+ (10 mM inhibits more than 50% of the enzyme activity) [Aspergillus fumigatus]; Fe3+ (strongly inhibited by 10 mM) [Aspergillus fumigatus]; SDS (strongly inhibited by 0.1% (w/v) SDS) [Aspergillus fumigatus]
Subunits: x * 28000, SDS-PAGE [Aspergillus fumigatus]
Molecular weight: 28000 Da (x * 28000, SDS-PAGE) [Aspergillus fumigatus]
pH optimum: 6.5 [Aspergillus fumigatus]
pH range: 4-7.5 (more than 50% activity between pH 4.0 and 7.5, more than 90% activity between pH 4.5 and 7.0) [Aspergillus fumigatus]
Temperature optimum: 55-65 °C [Aspergillus fumigatus]
Temperature range: 45-75 °C (about 50% activity at 45°C, about 80% activity at 50°C, 100% activity from 55-65°C, about 80% activity at 70°C, about 50% activity at 75°C) [Aspergillus fumigatus]
pH stability: 3.5-8 (the enzyme retains 100% activity after 1 h in the pH range 3.5-8.0) [Aspergillus fumigatus]
Thermal stability: 80-100 °C (the enzyme has half-lives of 2.5 h at 80°C, 1 h at 90°C and 32 min at 100°C. Almost full enzyme activity remains after 1 h at 80°C, 30 min at 90°C and 10 min at 100°C) [Aspergillus fumigatus]
Stability: the enzyme retaines 70% activity after incubation with 10 M urea at room temperature for 30 min [Aspergillus fumigatus]
Cloning: expressed in Pichia pastoris GS115 cells [Aspergillus fumigatus]
Names used: Csn [Aspergillus fumigatus]

Lacombe-Harvey, M.E.; Fortin, M.; Ohnuma, T.; Fukamizo, T.; Letzel, T.; Brzezinski, R. A highly conserved arginine residue of the chitosanase from Streptomyces sp. N174 is involved both in catalysis and substrate binding (2013), BMC Biochem., 14, 23.
Organisms: Streptomyces sp.
Protein: csn (P33665)
Natural substrates and products: chitosan + H2O -> ? (the wild type chitosanase shows a clear preference for chitosan with high degrees of N-deacetylation (84-97%))
Inhibitors (-): chitosan (the wild type enzyme shows a Ki value of 1.547 mg/ml)
kcat: 0.9 s-1 for chitosan (mutant enzyme R42K, at 37°C in 50 mM sodium acetate buffer (pH 5.5)); 1.6 s-1 for chitosan (mutant enzyme R42E at 37°C in 50 mM sodium acetate buffer (pH 5.5)); 10.7 s-1 for chitosan (wild type enzyme, at 37°C in 50 mM sodium acetate buffer (pH 5.5))
Specific activity: 0.0012 µmol/min/mg (mutant enzyme D40G/R42E, at 37°C in 50 mM sodium acetate buffer (pH 5.5)); 0.018 µmol/min/mg (mutant enzyme D40G/R42K, at 37°C in 50 mM sodium acetate buffer (pH 5.5)); 0.9 µmol/min/mg (mutant enzyme R42E at 37°C in 50 mM sodium acetate buffer (pH 5.5)); 1.4 µmol/min/mg (mutant enzyme R42K, at 37°C in 50 mM sodium acetate buffer (pH 5.5)); 1.6 µmol/min/mg (mutant enzyme D40G, at 37°C in 50 mM sodium acetate buffer (pH 5.5)); 52.9 µmol/min/mg (wild type enzyme, at 37°C in 50 mM sodium acetate buffer (pH 5.5))
Variants: D40G (the mutant shows drastic loss of activity); D40G/R42E (the mutant shows drastic loss of activity); D40G/R42K (the mutant shows drastic loss of activity); R42E (the mutant shows drastic loss of activity); R42K (the mutant shows drastic loss of activity)
pH optimum: 5.5
Cloning: expressed in Streptomyces lividans strain TK24 and Escherichia coli Gold cells
Names used: Csn

Jiang, X.; Chen, D.; Chen, L.; Yang, G.; Zou, S. Purification, characterization, and action mode of a chitosanase from Streptomyces roseolus induced by chitin (2012), Carbohydr. Res., 355, 40-44.
Organisms: Streptomyces roseolus, Streptomyces roseolus DH
Substrates and products: chitohexaose + H2O -> chitotriose + chitobiose + chitotetraose (product: triglucosamine is the main product) [Streptomyces roseolus]; chitopentaose + H2O -> ? [Streptomyces roseolus, Streptomyces roseolus DH]; colloidal chitosan + H2O -> ? (best substrate) [Streptomyces roseolus, Streptomyces roseolus DH]; glycol chitin + H2O -> ? (11% activity compared to colloidal chitosan) [Streptomyces roseolus, Streptomyces roseolus DH]; glycol chitosan + H2O -> ? (12% activity compared to colloidal chitosan) [Streptomyces roseolus, Streptomyces roseolus DH]; the enzyme cannot hydrolyze colloidal chitin, carboxylmethyl cellulose, diglucosamine, triglucosamine, or tetraglucosamine [Streptomyces roseolus, Streptomyces roseolus DH]
Metals and ions: Mg2+ (slightly activated by Mg2+) [Streptomyces roseolus]; Ba2+ and Ca2+ show nearly no effect on relative enzymatic activity [Streptomyces roseolus]
Inhibitors (-): Co2+ (38% residual activity at 10 mM) [Streptomyces roseolus]; Cu2+ (27% residual activity at 10 mM) [Streptomyces roseolus]; EDTA (68% residual activity at 10 mM) [Streptomyces roseolus]; Mn2+ (45% residual activity at 10 mM) [Streptomyces roseolus]; Zn2+ (50% residual activity at 10 mM) [Streptomyces roseolus]
IC50: 10 mM for Zn2+ (at pH 6.0 and 50°C) [Streptomyces roseolus]
Subunits: x * 41000, SDS-PAGE [Streptomyces roseolus]
Molecular weight: 41000 Da (x * 41000, SDS-PAGE) [Streptomyces roseolus]
pH optimum: 5 [Streptomyces roseolus]
Temperature optimum: 50 °C [Streptomyces roseolus]
Temperature range: 60 °C (the enzyme retains more than 80% of activity at 60°C) [Streptomyces roseolus]
pH stability: 5-7 (the enzyme is relatively stable at pH 5.0-7.0, retaining around 80% of initial activity for 30 min) [Streptomyces roseolus]
Thermal stability: 30-60 °C (more than 90% of the initial activities are retained after incubation at 30, 40, 50, and 60°C for 30 min) [Streptomyces roseolus]
Purification: ammonium sulfate precipitation, HiPrep Q column chromatography, and Superdex 75 gel filtration [Streptomyces roseolus]

Thadathil, N.; Velappan, S.P. Recent developments in chitosanase research and its biotechnological applications: a review (2014), Food Chem., 150, 392-399.
Organisms: Acinetobacter calcoaceticus, Acinetobacter calcoaceticus TKU024, Aspergillus sp., Aspergillus sp. QD-2, Bacillus cereus, Bacillus cereus D-11, Bacillus subtilis, Bacillus subtilis TKU002, Bambusa oldhamii, Gongronella sp., Gongronella sp. JG, Janthinobacterium sp., Paenibacillus sp., Paenibacillus sp. 1794, Serratia marcescens, Serratia marcescens TKU011, Streptomyces roseolus, Trichormus fertilissimus
Natural substrates and products: chitosan + H2O -> chitosan oligosaccharides [Bacillus subtilis, Acinetobacter calcoaceticus, Serratia marcescens, Bacillus cereus, Aspergillus sp., Bambusa oldhamii, Paenibacillus sp., Gongronella sp., Streptomyces roseolus, Trichormus fertilissimus, Janthinobacterium sp., Gongronella sp. JG, Bacillus cereus D-11, Paenibacillus sp. 1794, Serratia marcescens TKU011, Acinetobacter calcoaceticus TKU024, Aspergillus sp. QD-2, Bacillus subtilis TKU002]
Metals and ions: Ca2+ (activates) [Gongronella sp.]; Cu2+ (activates) [Bambusa oldhamii, Trichormus fertilissimus]; K+ (activates) [Bambusa oldhamii]; Mn2+ (activates) [Gongronella sp.]; Na+ (activates) [Bambusa oldhamii]; Sr2+ (activates) [Gongronella sp.]; Zn2+ (activates) [Trichormus fertilissimus]
Inhibitors (-): Ag+ [Bambusa oldhamii, Trichormus fertilissimus]; Cu2+ [Acinetobacter calcoaceticus]; Fe2+ [Serratia marcescens]; Fe3+ [Trichormus fertilissimus]; Hg2+ [Trichormus fertilissimus]; Mn2+ [Acinetobacter calcoaceticus, Serratia marcescens]; Zn2+ [Acinetobacter calcoaceticus]
Subunits: x * 28000, SDS-PAGE [Gongronella sp.]; x * 40000, SDS-PAGE [Paenibacillus sp.]; x * 41000, SDS-PAGE [Bacillus cereus, Streptomyces roseolus]; x * 33000, SDS-PAGE [Janthinobacterium sp.]; x * 21000, SDS-PAGE [Serratia marcescens]; x * 16400, isoform B, SDS-PAGE [Bambusa oldhamii]; x * 24500, isoform A, SDS-PAGE [Bambusa oldhamii]; x * 27000, isoform CHSA1, SDS-PAGE [Acinetobacter calcoaceticus]; x * 66000, isoform CHSA2, SDS-PAGE [Acinetobacter calcoaceticus]
Molecular weight: 16400 Da (x * 16400, isoform B, SDS-PAGE) [Bambusa oldhamii]; 21000 Da (x * 21000, SDS-PAGE) [Serratia marcescens]; 24500 Da (x * 24500, isoform A, SDS-PAGE) [Bambusa oldhamii]; 27000 Da (x * 27000, isoform CHSA1, SDS-PAGE) [Acinetobacter calcoaceticus]; 28000 Da (x * 28000, SDS-PAGE) [Gongronella sp.]; 33000 Da (x * 33000, SDS-PAGE) [Janthinobacterium sp.]; 40000 Da (x * 40000, SDS-PAGE) [Paenibacillus sp.]; 41000 Da (x * 41000, SDS-PAGE) [Bacillus cereus, Streptomyces roseolus]; 66000 Da (x * 66000, isoform CHSA2, SDS-PAGE) [Acinetobacter calcoaceticus]
pH optimum: 3-4 [Bambusa oldhamii]; 4.8 [Paenibacillus sp.]; 5 [Serratia marcescens, Streptomyces roseolus]; 5-7 [Janthinobacterium sp.]; 5.6 [Aspergillus sp., Gongronella sp.]; 6 [Bacillus cereus]; 6 (isoform CHSA1) [Acinetobacter calcoaceticus]; 7 (isoform CHSA2) [Acinetobacter calcoaceticus]; 7.5 [Trichormus fertilissimus]
Temperature optimum: 27 °C [Trichormus fertilissimus]; 45 °C [Janthinobacterium sp.]; 50 °C [Serratia marcescens, Streptomyces roseolus]; 50 °C (isoform CHSA1) [Acinetobacter calcoaceticus]; 55 °C [Aspergillus sp.]; 55-60 °C [Gongronella sp.]; 60 °C [Bacillus cereus]; 60 °C (isoform CHSA2) [Acinetobacter calcoaceticus]; 60-70 °C [Bambusa oldhamii]; 80-85 °C [Paenibacillus sp.]
Purification: acetone precipitation, Q-Sepharose column chromatography, Hi-Trap Q column chromatography, and hydroxyapatite chromatography [Paenibacillus sp.]; ammonium sulfate precipitation, DEAE Sepharose column chromatography, and Sephacryl S-100 gel filtration [Bacillus subtilis]
Application: food industry (seafood processing industries use chitosanase for bioconversion/valorisation of marine crustacean biomaterials) [Bacillus subtilis, Acinetobacter calcoaceticus, Serratia marcescens, Bacillus cereus, Aspergillus sp., Bambusa oldhamii, Paenibacillus sp., Gongronella sp., Streptomyces roseolus, Trichormus fertilissimus, Janthinobacterium sp.]
Names used: chitosan N-acetylglucosaminohydrolase [Bacillus subtilis, Acinetobacter calcoaceticus, Serratia marcescens, Bacillus cereus, Aspergillus sp., Bambusa oldhamii, Paenibacillus sp., Gongronella sp., Streptomyces roseolus, Trichormus fertilissimus, Janthinobacterium sp.]

da Silva, L.C.; Honorato, T.L.; Cavalcante, R.S.; Franco, T.T.; Rodrigues, S. Effect of pH and temperature on enzyme activity of chitosanase produced under solid stated fermentation by Trichoderma spp (2012), Indian J. Microbiol., 52, 60-65.
Organisms: Trichoderma harzianum, Trichoderma koningii, Trichoderma polysporum, Trichoderma viride
Natural substrates and products: chitosan + H2O -> ? [Trichoderma viride, Trichoderma harzianum, Trichoderma koningii, Trichoderma polysporum]
pH optimum: 5 [Trichoderma viride, Trichoderma harzianum]; 5.5 [Trichoderma koningii, Trichoderma polysporum]
Temperature optimum: 40-50 °C [Trichoderma viride, Trichoderma harzianum, Trichoderma koningii, Trichoderma polysporum]

Liang, T.W.; Chen, Y.Y.; Pan, P.S.; Wang, S.L. Purification of chitinase/chitosanase from Bacillus cereus and discovery of an enzyme inhibitor (2014), Int. J. Biol. Macromol., 63, 8-14.
Organisms: Bacillus cereus, Bacillus cereus TKU030
Natural substrates and products: chitosan + H2O -> ? (100% activity with chitosan of 60% degrees of deacetylation) [Bacillus cereus, Bacillus cereus TKU030]
Substrates and products: alpha-chitin + H2O -> ? (11.8% activity compared to chitosan) [Bacillus cereus, Bacillus cereus TKU030]; beta-chitin + H2O -> ? (68.7% activity compared to chitosan) [Bacillus cereus, Bacillus cereus TKU030]; carboxylmethyl cellulose + H2O -> ? (61.9% activity compared to chitosan) [Bacillus cereus, Bacillus cereus TKU030]; no activity with colloidal chitin [Bacillus cereus, Bacillus cereus TKU030]
Inhibitors (-): Cu2+ (8.1% residual activity at 5 mM) [Bacillus cereus]; EDTA (73.4% residual activity at 5 mM) [Bacillus cereus]; Fe2+ (18.7% residual activity at 5 mM) [Bacillus cereus]; Mn2+ (2.3% residual activity at 5 mM) [Bacillus cereus]; not inhibited by phenylmethylsulfonyl fluoride, TKUPSP018, TKUPSP073, TKUPSP011, TKUPSP035, TKUPSP080, and TKUPSP062 [Bacillus cereus]; SDS (51.3% residual activity at 2 mM) [Bacillus cereus]; TKUPSP017 (chitosanase is inhibited completely by 0.05% (w/v) TKUPSP017) [Bacillus cereus]; TKUPSP074 (chitosanase is inhibited completely by 0.05% (w/v) TKUPSP074) [Bacillus cereus]; TritonX-100 (48.4% residual activity at 1% (v/v)) [Bacillus cereus]; Tween 20 (57.2% residual activity at 0.5% (v/v)) [Bacillus cereus]; Tween 40 (51.2% residual activity at 1% (v/v)) [Bacillus cereus]; Zn2+ (41.5% residual activity at 5 mM) [Bacillus cereus]
Specific activity: 0.002 µmol/min/mg (culture supernatant, at pH 4.0 and 40°C) [Bacillus cereus]; 0.177 µmol/min/mg (after 88.5fold purification, at pH 4.0 and 40°C) [Bacillus cereus]
Subunits: x * 43000, SDS-PAGE [Bacillus cereus]
Molecular weight: 43000 Da (x * 43000, SDS-PAGE) [Bacillus cereus]
pH optimum: 4 [Bacillus cereus]
Temperature optimum: 40 °C [Bacillus cereus]
pH stability: 3-7 (the enzyme is stable between pH 3.0 and 7.0) [Bacillus cereus]
Thermal stability: 25-50 °C (the enzyme is stable between 25 and 50°C, maintains its initial activity from 25 to 40°C and has 50% of its activity at 50°C, and is inactivated at 80°C) [Bacillus cereus]
Purification: ammonium sulfate precipitation, DEAE-Sepharose CL-6B column chromatography, and Sephacryl S-100 gel filtration [Bacillus cereus]

Beck, J.; Broniszewska, M.; Schwienbacher, M.; Ebel, F. Characterization of the Aspergillus fumigatus chitosanase CsnB and evaluation of its potential use in serological diagnostics (2014), Int. J. Med. Microbiol., 304, 696-702.
Organisms: Aspergillus fumigatus, Aspergillus fumigatus AfS35
Natural substrates and products: chitosan + H2O -> ? [Aspergillus fumigatus, Aspergillus fumigatus AfS35]
Source tissue: culture condition:chitosan-grown cell [Aspergillus fumigatus]
Cloning: expressed in Escherichia coli BL21 cells [Aspergillus fumigatus]
Names used: CsnB [Aspergillus fumigatus]

Hsu, S.; Chung, Y.; Chang, C.; Sung, H. Purification and characterization of two chitosanase isoforms from the sheaths of bamboo shoots (2012), J. Agric. Food Chem., 60, 649-657.
Organisms: Bambusa oldhamii
Natural substrates and products: chitosan + H2O -> D-glucosamine + ? (chitosan polymers with various degrees of deacetylation (10-94%) are susceptible to hydrolysis by both isoforms. Polymers with 50-70% deacetylation are most susceptible to hydrolysis by isoform A and polymers with 40-80% deacetylation are most susceptible to isoform B)
Substrates and products: carboxymethyl chitin + H2O -> ? (isoform A shows 41.8% activity and isoform B 17.2% activity compared to chitosan); chitin + H2O -> ? (isoform A shows 7.8% activity and isoform B 10.8% activity compared to chitosan); glycol chitin + H2O -> ? (isoform A shows 29.7% activity and isoform B 14.1% activity compared to chitosan)
Metals and ions: Ca2+ (isoform B shows 117% residual activity at 1 mM); not influenced by Cu2+, Mg2+, K+, and EDTA; Na+ (isoform A shows 111% activity at 5 mM); Zn2+ (isoform B shows 111% residual activity at 1 mM)
Activators (+): diethyl dicarbonate (isoform A shows 111% activity at 2.5 mM); p-hydroxymercuribenzoate (isoform A shows 112% activity at 0.5 mM)
Inhibitors (-): 2,4-Dinitro-1-fluorobenzene (isoform A shows 95% residual activity at 0.625 mM, isoform B shows 84% residual activity at 0.625 mM); Ag+ (isoform A shows 91% residual activity at 1 mM, isoform B shows 86% residual activity at 1 mM); ethyl acetimidate (isoform B shows 56% residual activity at 250 mM); Hg2+ (isoform B shows 77% residual activity at 0.25 mM); not inhibited by diethyl dicarbonate, 1,2-cyclohexanedione, and p-hydroxymercuribenzoate; N-Acetylimidazole (isoform A shows 96% residual activity at 5 mM, isoform B shows 84% residual activity at 5 mM); N-bromosuccinimide (isoform A shows 12% residual activity at 2.5 mM, isoform B is completely inhibited at 2.5 mM); phenylmethylsulfonyl fluoride (isoform B shows 86% residual activity at 2.5 mM); Woodward's reagent K (N-ethyl-5-phenylisoazoline-3'-sulfonate, isoform A shows 95% residual activity at 50 mM, isoform B shows 1% residual activity at 50 mM)
Specific activity: 0.0065 µmol/min/mg (crude extract, at pH and °C); 0.243 µmol/min/mg (isoform B, after 115.1fold purification, at pH 4.5 and 50°C); 0.753 µmol/min/mg (isoform A, after 115.1fold purification, at pH 4.5 and 50°C)
Source tissue: shoot
Subunits: x * 16400, isoform B, SDS-PAGE; x * 24500 + x * 16400, purified isoform A is composed of a major and a minor chitosanase isoform, SDS-PAGE
Molecular weight: 16400 Da (x * 16400, isoform B, SDS-PAGE); 16400 Da (x * 24500 + x * 16400, purified isoform A is composed of a major and a minor chitosanase isoform, SDS-PAGE); 24500 Da (x * 24500 + x * 16400, purified isoform A is composed of a major and a minor chitosanase isoform, SDS-PAGE)
pH optimum: 3-4
pH range: 3-6 (both purified isoforms A and B retain approximately 70-100% relative activity between pH 3.0 and 6.0 but rapidly lose activity above pH 6.0)
Temperature optimum: 60 °C (isoform B); 70 °C (isoform A)
pI: 4.3 (isoform A, isoelectric focusing); 9.2 (isoform B, isoelectric focusing)
Thermal stability: 30-80 °C (isoform A is stable between 30 and 80°C, whereas isoform B is stable between 30 and 50°C after 60 min incubation)
Purification: ammonium sulfate precipitation and Sephacryl S-100 gel filtration

Goo, B.G.; Park, J.K. Characterization of an alkalophilic extracellular chitosanase from Bacillus cereus GU-02 (2014), J. Biosci. Bioeng., 117, 684-689.
Organisms: Bacillus cereus, Bacillus cereus GU-02
Natural substrates and products: chitosan + H2O -> chitosan oligosaccharides (product: chitosan oligosaccharides comprise oligomers with degree of polymerization mainly from dimers to pentamers) [Bacillus cereus, Bacillus cereus GU-02]
Substrates and products: alginate + H2O -> ? (12.7% activity compared to chitosan) [Bacillus cereus, Bacillus cereus GU-02]; beta-glucan + H2O -> ? (32.7% activity compared to chitosan) [Bacillus cereus, Bacillus cereus GU-02]; fucoidan + H2O -> ? (16.9% activity compared to chitosan) [Bacillus cereus, Bacillus cereus GU-02]; hyaluronic acid + H2O -> ? (26.7% activity compared to chitosan) [Bacillus cereus, Bacillus cereus GU-02]; sulfate chitin + H2O -> ? (9.6% activity compared to chitosan) [Bacillus cereus]
Metals and ions: Ca2+ (chitosan degrading activity is enhanced by 15% in the presence of calcium ions (8 mM)) [Bacillus cereus]; Mg2+ (slightly activated by Mn2+) [Bacillus cereus]
Inhibitors (-): EDTA (slightly inactivated at 0.5 mM) [Bacillus cereus]; Mg2+ (slightly inactivated at 0.5 mM) [Bacillus cereus]; NaCl (slightly inactivated at 0.5 mM) [Bacillus cereus]; Zn2+ (slightly inactivated at 0.5 mM) [Bacillus cereus]
KM: 0.000327 mM for chitosan (at pH 8.5 and 37°C) [Bacillus cereus]
Localisation: extracellular [Bacillus cereus]
pH optimum: 9 [Bacillus cereus]
pH range: 5-11 (about 55% activity at pH 3.0, about 57% activity at pH 5.0, about 80% activity at pH 6.0, 100% activity at pH 9.0, about 75% activity at pH 10.0-11.0) [Bacillus cereus]
Temperature optimum: 37 °C [Bacillus cereus]
Temperature range: 27-50 °C (about 55% activity at 27°C, about 62% activity at 32°C, 100% activity at 37°C, about 90% activity at 42°C, and about 80% activity at 50°C) [Bacillus cereus]
Purification: ammonium sulfate precipitation and Superdex 75 gel filtration [Bacillus cereus]
Names used: actase [Bacillus cereus]

Provost, N.B.; Shi, C.; She, Y.M.; Cyr, T.D.; Miller, J.D. Characterization of an antigenic chitosanase from the cellulolytic fungus Chaetomium globosum (2013), Med. Mycol., 51, 290-299.
Organisms: Chaetomium globosum
Natural substrates and products: chitosan + H2O -> ?
Source tissue: spore (surface)
Subunits: x * 47000, SDS-PAGE
Molecular weight: 47000 Da (x * 47000, SDS-PAGE)
pI: 4.5 (isoelectric focusing)

Takasuka, T.E.; Bianchetti, C.M.; Tobimatsu, Y.; Bergeman, L.F.; Ralph, J.; Fox, B.G. Structure-guided analysis of catalytic specificity of the abundantly secreted chitosanase SACTE_5457 from Streptomyces sp. SirexAA-E (2014), Proteins, 82, 1245-1257.
Organisms: Streptomyces sp., Streptomyces sp. SirexAA-E
Protein: G2NRC4 [Streptomyces sp., Streptomyces sp. SirexAA-E]
Natural substrates and products: chitosan + H2O -> ? [Streptomyces sp., Streptomyces sp. SirexAA-E]
Substrates and products: the enzyme does not react with chitin. Oligosaccharides with degree of polymerization above 4 are not hydrolyzed [Streptomyces sp., Streptomyces sp. SirexAA-E]
kcat: 6.5 s-1 for chitosan (chitosan with 75-85% deacetylation, at pH 6.0 and 45°C) [Streptomyces sp.]; 10 s-1 for chitosan (chitosan with less than 75% deacetylation, at pH 6.0 and 45°C) [Streptomyces sp.]; 11.2 s-1 for chitosan (chitosan with more than 90% deacetylation, at pH 6.0 and 45°C) [Streptomyces sp.]
Crystal structure: sitting drop vapor diffusion method, using 10% (w/v) MEPEG 5K, 300 mM tetramethylammonium chloride, and 100 mM Bis-Tris, pH 6.5, at 4°C [Streptomyces sp.]
Cloning: expressed in Escherichia coli BL21(DE3) cells [Streptomyces sp.]
Purification: HisTrap column chromatography, and gel filtration [Streptomyces sp.]
Names used: SACTE_5457 [Streptomyces sp.]

Wang, C.; Su, J.; Liang, T.; Nguyen, A.; Wang, S. Production, purification and characterisation of a chitosanase from Bacillus cereus (2014), Res. Chem. Intermed., 40, 2237-2248.
Organisms: Bacillus cereus, Bacillus cereus TKU031
Natural substrates and products: chitosan + H2O -> chitosan oligosaccharides (product: the enzyme produces various chitooligomers with different degrees of polymerisation from 3 to 8) [Bacillus cereus, Bacillus cereus TKU031]
pH optimum: 5 [Bacillus cereus]
Temperature optimum: 50 °C [Bacillus cereus]
pH stability: 5-9 (the enzyme remains stable between pH 5.0 and 9.0) [Bacillus cereus]
Thermal stability: 50 °C (the enzyme remains stable at temperatures up to 50°C) [Bacillus cereus]

Abdel-Aziz, S.; Kahil, T.; Keera, A. Kinetic behavior of free and in situ immobilized chitosanases produced by the fungus Mucor rouxii (2014), World Appl. Sci. J., 30, 1-9.
Organisms: Amylomyces rouxii
Natural substrates and products: chitosan + H2O -> ? (100% activity with 50% deacetylated chitosan, 89% activity with 70% deacetylated chitosan, 91% activity with 98% deacetylated chitosan)
Substrates and products: avicel + H2O -> ? (63% activity compared to 50% deacetylated chitosan); carboxymethyl cellulose + H2O -> ? (55% activity compared to 50% deacetylated chitosan); colloidal chitin + H2O -> ? (52% activity compared to 50% deacetylated chitosan)
pH optimum: 6 (optimum pH for free and in situ immobilized enzymes)
Temperature optimum: 30-50 °C (optimum temperature for free enzyme); 40-65 °C (optimum temperature for in situ immobilized enzyme)
Names used: Culf-Z (free enzyme); ImmB-Z (in situ immobilized enzyme)

Ike, M.; Ko, Y.; Yokoyama, K.; Sumitani, J.; Kawaguchi, T.; Ogasawara, W.; Okada, H.; Morikawa, Y. Cellobiohydrolase I (Cel7A) from Trichoderma reesei has chitosanase activity (2007), J. Mol. Catal. B, 47, 159-163 .
Organisms: Trichoderma reesei
Protein: cel7a (G0RVK1)
Substrates and products: chitosan + H2O -> ? (chitosan 10B. The enzyme has both cellulase activity and chitosanase activity)
Cloning: expressed in Aspergillus oryzae
Names used: Cel7A

Zhou, Z.; Zhao, S.; Wang, S.; Li, X.; Su, L.; Ma, Y.; Li, J.; Song, J. Extracellular overexpression of chitosanase from Bacillus sp. TS in Escherichia coli (2015), Appl. Biochem. Biotechnol., 175, 3271-3286 .
Organisms: Bacillus sp. TS
Protein: A0A167KLN5
Substrates and products: chitosan + H2O -> chitotriose + chitotetraose + chitopentaose + chitohexaose (the main products of chitosan hydrolyzed by recombinant chitosanase are (GlcN)3-6)
Metals and ions: Mn2+ (0.5 mM, about 1.5fold activation)
Inhibitors (-): Co2+ (0.5 mM, about 60% loss of activity); Cu2+ (1 mM, complete loss of activity); Hg2+ (1 mM, about 75% loss of activity)
Source tissue: culture condition (the highest level of enzyme activity (186 U/ml) is achieved in culture medium using high cell-density cultivation in a 7-l fermenter. Chitosanase is successfully secreted to the culture media through the widely used SecB-dependent type II pathway in Escherichia coli)
Molecular weight: 47000 Da (molecular mass of recombinant chitosanase with His6-tag at the C-terminus, SDS-PAGE)
pH optimum: 5
pH range: 4.6-6 (pH 4.6: about 60% of maximal activity, pH 6.0: about 50% of maximal activity)
Temperature optimum: 60 °C
Temperature range: 40-70 °C (40°C: about 50% of maximal activity, 70°C: about 60% of maximal activity)
Thermal stability: 30 °C (24 h, enzyme retains 96.5% of its initial activity); 40 °C (24 h, enzyme retains 77.9% of its initial activity); 45 °C (half-life time: 66 min); 60 °C (the enzyme loses activity within 10 min at 60°C)
Cloning: expression in Escherichia coli BL21 (DE3)
Application: industry (the high yield of the extracellular overexpression, relevant thermostability, and effective hydrolysis of commercial grade chitosan shows that this recombinant enzyme has a great potential for industrial applications)

Zhou, Z.; Zhao, S.; Liu, Y.; Chang, Z.; Ma, Y.; Li, J.; Song, J. A highly conserved aspartic acid residue of the chitosanase from Bacillus sp. TS is involved in the substrate binding (2016), Appl. Biochem. Biotechnol., 180, 1167-1179 .
Organisms: Bacillus sp. TS
Protein: A0A167KLN5
Substrates and products: chitosan + H2O -> ?
KM: for chitosan (Km-value: 1.19 mg/ml, wild-type enzyme, pH 5.0, 50°C); for chitosan (Km-value: 1.579 g/ml, mutant enzyme D318N, pH 5.0, 50°C); for chitosan (Km-value: 12.33 mg/ml, mutant enzyme D318E, pH 5.0, 50°C); for chitosan (Km-value: 12.67 mg/ml, mutant enzyme D318K, pH 5.0, 50°C); for chitosan (Km-value: 18.5 mg/ml, mutant enzyme D318A, pH 5.0, 50°C); for chitosan (Km-value: 5 mg/ml, mutant enzyme D318R, pH 5.0, 50°C)
kcat: 19400 s-1 for chitosan (pH 5.0, 50°C, mutant enzyme D318R); 20500 s-1 for chitosan (pH 5.0, 50°C, mutant enzyme D318E); 21700 s-1 for chitosan (pH 5.0, 50°C, mutant enzyme D318K); 201000 s-1 for chitosan (pH 5.0, 50°C, mutant enzyme D318A); 505000 s-1 for chitosan (pH 5.0, 50°C, wild-type enzyme); 943000 s-1 for chitosan (pH 5.0, 50°C, mutant enzyme D318N)
kcat/KM: for chitosan (Km-value: 10800 mg/s*ml, mutant enzyme D318A, pH 5.0, 50°C); for chitosan (Km-value: 1630 mg/s*ml, mutant enzyme D318E, pH 5.0, 50°C); for chitosan (Km-value: 1710 mg/s*ml, mutant enzyme D318K, pH 5.0, 50°C); for chitosan (Km-value: 3880 mg/s*ml, mutant enzyme D318R, pH 5.0, 50°C); for chitosan (Km-value: 424000 mg/s*ml, wild-type enzyme, pH 5.0, 50°C); for chitosan (Km-value: 599000 mg/s*ml, mutant enzyme D318N, pH 5.0, 50°C)
Variants: D318A (mutant enzyme retains 29.6% of wild-type activity); D318E (mutant enzyme retains 16.4% of wild-type activity); D318K (mutant enzyme retains 2.95% of wild-type activity); D318N (mutant enzyme shows enhanced specific activity relative to wild-type chitosanase); D318R (mutant enzyme retains 4.68% of wild-type activity)
pH optimum: 5 (optimum pH for wild-type enzyme and mutant enzymes D318R and D318K)
Thermal stability: 57.5 °C (Tm-value of mutant enzymes D318R); 57.7 °C (Tm-value of mutant enzymes D318K); 63.6 °C (Tm-value of mutant enzyme D318A); 67.1 °C (Tm-value of wild-type enzyme); 67.5 °C (Tm-value of mutant enzyme D318N)
Cloning: expression in Escherichia coli BL21 (DE3)
Names used: CsnTS

de Santana, S.; da Silva Filho, R.; de Oliveira, J.; de Macedo, G.; Padilha, F.; dos Santos, E. Enhancing purification of chitosanase from Metarhizium anisopliae by expanded bed adsorption chromatography using Doehlert design (2015), Biocatal. Agricult. Biotechnol., 4, 727-736 .
Organisms: Metarhizium anisopliae, Metarhizium anisopliae CG374
Substrates and products: chitosan + H2O -> ? [Metarhizium anisopliae, Metarhizium anisopliae CG374]
Subunits: x * 45000, SDS-PAGE [Metarhizium anisopliae]
Molecular weight: 45000 Da (SDS-PAGE) [Metarhizium anisopliae]
Purification: purification is enhanced by expanded bed adsorption chromatography using Doehlert design [Metarhizium anisopliae]

Lyu, Q.; Shi, Y.; Wang, S.; Yang, Y.; Han, B.; Liu, W.; Jones, D.N.; Liu, W. Structural and biochemical insights into the degradation mechanism of chitosan by chitosanase OU01 (2015), Biochim. Biophys. Acta, 1850, 1953-1961 .
Organisms: Pseudomonas sp. A-01
Protein: Q8KZM5
Substrates and products: chitohexaose + H2O -> ?; chitosan + H2O -> ? (substrate recognition mechanismis for non-processive chitosanase is decribed)
Variants: D235A (with chitohexaose the mutant enzyme shows about 10% enhanced activity as compared to wild-type enzyme); D25A (with chitohexaose as substrate the mutant enzyme shows about 10% of the activity as compared to wild-type enzyme); D40A (with polymeric substrate the mutant enzyme shows less than 10% of the activity as compared to wild-type enzyme. With chitohexaose as substrate the mutant enzyme shows about 70% of the activity as compared to wild-type enzyme); D43A (with chitohexaose as substrate the mutant enzyme shows about 10% of the activity as compared to wild-type enzyme); D60E (with chitohexaose as substrate the mutant enzyme shows about 5% of the activity as compared to wild-type enzyme); D91A (with polymeric substrate the mutant enzyme shows about 10% enhanced activity as compared to wild-type enzyme. With chitohexaose as substrate the mutant enzyme shows about 70% of the activity as compared to wild-type enzyme); E120A (with polymeric substrate the mutant enzyme shows about 40% enhanced activity as compared to wild-type enzyme. With chitohexaose the mutant enzyme shows about 40% enhanced activity as compared to wild-type enzyme); E39A (with polymeric substrate the mutant enzyme shows about 50% enhanced activity as compared to wild-type enzyme); E63A (with polymeric substrate the mutant enzyme shows about 35% enhanced activity as compared to wild-type enzyme. With chitohexaose the mutant enzyme shows about 20% enhanced activity as compared to wild-type enzyme); H203A (with chitohexaose as substrate the mutant enzyme shows no activity); T58A (with chitohexaose as substrate the mutant enzyme shows about 90% of the activity as compared to wild-type enzyme); Y233A (with polymeric substrate the mutant enzyme shows less than 10% of the activity as compared to wild-type enzyme. With chitohexaose the mutant enzyme shows about 10% enhanced activity as compared to wild-type enzyme); Y37F (with chitohexaose as substrate the mutant enzyme shows about 95 % of the activity as compared to wild-type enzyme)
Crystal structure: hanging drop vapor diffusion at 15°C
Cloning: expression in Escherichia coli
Names used: chitosanase OU01

Regel, E.K.; Weikert, T.; Niehues, A.; Moerschbacher, B.M.; Singh, R. Protein-engineering of chitosanase from Bacillus sp. MN to alter its substrate specificity (2018), Biotechnol. Bioeng., 115, 863-873 .
Organisms: 
Variants: E309R/N319E the mutant enzyme can accept N-acetyl-D-glucosamine units at their subsite (-2), which is impossible for the wild-type enzyme Bacillus sp. MN N308V/E309R/N319E the mutant enzyme can accept N-acetyl-D-glucosamine units at their subsite (-2), which is impossible for the wild-type enzyme Bacillus sp. MN []
Cloning: expression in Escherichia coli Bacillus sp. MN []
Application: agriculture partially acetylated chitosan oligosaccharides have various potential applications in agriculture, biomedicine, and pharmaceutics due to their suitable bioactivities. A more promising approach is enzymatic depolymerization of chitosan using chitinases or chitosanases, as the substrate specificity of the enzyme determines the composition of the oligomeric products Bacillus sp. MN food industry partially acetylated chitosan oligosaccharides have various potential applications in agriculture, biomedicine, and pharmaceutics due to their suitable bioactivities. A more promising approach is enzymatic depolymerization of chitosan using chitinases or chitosanases, as the substrate specificity of the enzyme determines the composition of the oligomeric products Bacillus sp. MN pharmacology partially acetylated chitosan oligosaccharides have various potential applications in agriculture, biomedicine, and pharmaceutics due to their suitable bioactivities. A more promising approach is enzymatic depolymerization of chitosan using chitinases or chitosanases, as the substrate specificity of the enzyme determines the composition of the oligomeric products Bacillus sp. MN []
Names used: BspCsnMN Bacillus sp. MN []
Organism: Bacillus sp. MN H9CXV8 []